pals1a (ZFIN:ZDB-GENE-020712-1)
GO-CAM causal activity model. Organism: Danio rerio.

Annotated activities:
- pals1a acts causally upstream of or within neural tube formation [mutant phenotype: PMID 18817769]
- pals1a acts causally upstream of or within morphogenesis of an epithelial sheet [mutant phenotype: PMID 18058913]
- pals1a acts causally upstream of or within retina development in camera-type eye [mutant phenotype: PMID 15716491]
- pals1a acts causally upstream of or within cell-cell adhesion [mutant phenotype: PMID 16530752]
- pals1a acts causally upstream of or within establishment or maintenance of apical/basal cell polarity [mutant phenotype: PMID 18628301]
- pals1a acts causally upstream of or within brain development [mutant phenotype: PMID 15593329]
- pals1a acts causally upstream of or within embryonic heart tube development [mutant phenotype: PMID 16319113]
- pals1a acts causally upstream of or within ventricular system development [mutant phenotype: PMID 9007238]
- pals1a acts causally upstream of or within establishment or maintenance of polarity of embryonic epithelium [mutant phenotype: PMID 16319113]
- pals1a acts causally upstream of or within embryonic retina morphogenesis in camera-type eye [mutant phenotype: PMID 18058913]
- pals1a acts causally upstream of or within cardiac muscle tissue morphogenesis [mutant phenotype: PMID 18628301]
- pals1a acts causally upstream of or within dorsal motor nucleus of vagus nerve development [mutant phenotype: PMID 21262462]
- pals1a acts causally upstream of or within maintenance of epithelial cell apical/basal polarity [mutant phenotype: PMID 18058913]
- pals1a acts causally upstream of or within generation of neurons [mutant phenotype: PMID 20362667]
- pals1a acts causally upstream of or within establishment or maintenance of epithelial cell apical/basal polarity [mutant phenotype: PMID 20080584]
- pals1a acts causally upstream of or within apical protein localization [genetic interaction: PMID 18628301]
- pals1a acts causally upstream of or within mesodermal cell migration [mutant phenotype: PMID 14576439]
- pals1a acts causally upstream of or within retina morphogenesis in camera-type eye [mutant phenotype: PMID 18628301]
Other statements:
- pals1a (located in apical junction complex) [direct assay: PMID 18628301]
- pals1a (located in nucleus) [direct assay: PMID 18058913]
- pals1a (located in photoreceptor inner segment) [direct assay: PMID 16530752]
- pals1a (located in plasma membrane) [direct assay: PMID 18058913]